EC 2.1.1.215: tRNA (guanine26-N2/guanine27-N2)-dimethyltransferase (BRENDA)
Reaction: 4 S-adenosyl-L-methionine + guanine26/guanine27 in tRNA = 4 S-adenosyl-L-homocysteine + N2-dimethylguanine26/N2-dimethylguanine27 in tRNA
Class: Transferases > Transferring one-carbon groups > Methyltransferases
Synonyms: multisite-specific tRNA methyltransferase, Trm1, Trm1[tRNA (m2(2)G26) methyltransferase], tRNA (m2(2)G26) methyltransferase, tRNA (N2,N2-guanine)-dimethyltransferase, tRNA:m22G26-methyltransferase

Protein:
- Aquifex aeolicus, Pyrococcus furiosus [Takeda 2002, Awai 2005, Awai 2011, Motorin 2011]
- trm1 (O67010); Aquifex aeolicus [Awai 2009]

Reaction and mechanism:
- 4 S-adenosyl-L-methionine + guanine26/guanine27 in tRNA = 4 S-adenosyl-L-homocysteine + N2-dimethylguanine26/N2-dimethylguanine27 in tRNA (reaction mechanism, overview); Aquifex aeolicus [Awai 2011]

Natural substrates and products:
- 4 S-adenosyl-L-methionine + guanine26/guanine27 in tRNA -> 4 S-adenosyl-L-homocysteine + N2-dimethylguanine26/N2-dimethylguanine27 in tRNA; Aquifex aeolicus, Pyrococcus furiosus [Awai 2009, Awai 2011, Motorin 2011]
- S-adenosyl-L-methionine + guanine26/guanine27 in tRNA -> S-adenosyl-L-homocysteine + N2-methylguanine26/guanine27 in tRNA; Aquifex aeolicus [Awai 2009]
- S-adenosyl-L-methionine + N2-dimethylguanine26/guanine27 in tRNA -> S-adenosyl-L-homocysteine + N2-dimethylguanine26/N2-methylguanine27 in tRNA; Aquifex aeolicus [Awai 2009]
- S-adenosyl-L-methionine + N2-dimethylguanine26/N2-methylguanine27 -> S-adenosyl-L-homocysteine + N2-dimethylguanine26/N2-dimethylguanine27; Aquifex aeolicus [Awai 2009]
- S-adenosyl-L-methionine + N2-methylguanine26/guanine27 in tRNA -> S-adenosyl-L-homocysteine + N2-dimethylguanine26/guanine27 in tRNA; Aquifex aeolicus [Awai 2009]

Substrates and products:
- Aquifex aeolicus TRm1 may recognize only D-stem structure and guanine26 residue; Aquifex aeolicus [Awai 2005]
- Trm1 catalyzes methyl transfers to class II tRNAs as well as all class I tRNAs, the size and sequence of the variable region are not recognized by Aquifex aeolicus Trm1, all tRNA transcripts are methylated. tRNA recognition mechanism of multisite specific Trm1, Asp132 is a catalytic center, structure-function analysis, overview; Aquifex aeolicus [Awai 2011]
- recognition mechanisms of the Trm1 proteins: Aquifex aeolicus Trm1 recognizes the guanine26 and guanine27 bases from the T-arm. In contrast, archaeal and eukaryotic Trm1 proteins recognize the guanine26 base from the D-stem and variable region. The distance between the T-arm and guanine26 (or guanine27) is longer than the distance between the D-stem, variable region, and guanine26. These differences from binding site to the target guanine base(s) may decide the multisite or single site recognition of the Trm1 proteins; Aquifex aeolicus [Awai 2009]
- yeast tRNAPhe and Escherichia coli tRNALeu transcripts are methylated. In contrast, Escherichia coli tRNASer is not methylated, because this tRNA possesses adenine26 sequence instead of guanine26; Aquifex aeolicus [Takeda 2002]
- 4 S-adenosyl-L-methionine + guanine26/guanine27 in tRNA -> 4 S-adenosyl-L-homocysteine + N2-dimethylguanine26/N2-dimethylguanine27 in tRNA (the T-arm in tRNA is the binding site of Trm1, multisite specificity, tRNA-docking modeling, overview); Aquifex aeolicus [Awai 2011]
- 4 S-adenosyl-L-methionine + guanine26/guanine27 in tRNACys -> 4 S-adenosyl-L-homocysteine + N2-dimethylguanine26/N2-dimethylguanine27 in tRNACys (m2G26 formation is faster than the m2G27 formation and disruption of the G27-C43 base pair accelerates velocity of the G27 modification. A fraction of native tRNACys has a N2-dimethylguanine26/N2-dimethylguanine27 modification. Initially the N2-methylguanine26 modification occurs, and then the second methyl transfer reaction generates N2-dimethylguanine26. The third methyl transfer reaction modifies guanine 27 to N2-methylguanine27 followed by a fourth methylation of N2-methylguanine27 to N2-dimethylguanine27); Aquifex aeolicus [Awai 2009]
- 4 S-adenosyl-L-methionine + guanine26/guanine27 in tRNAPhe -> 4 S-adenosyl-L-homocysteine + N2-dimethylguanine26/N2-dimethylguanine27 in tRNAPhe (tRNAPhe from yeast); Aquifex aeolicus, Pyrococcus furiosus [Awai 2011, Motorin 2011]
- S-adenosyl-L-methionine + guanine26 in mutant tRNATyr -> S-adenosyl-L-homocysteine + N2-methylguanine26 in mutant tRNATyr (mutant tRNATyr in which the wilde-type adenine26/guanine27 sequence is substituted with guanine26/adenine27); Aquifex aeolicus [Awai 2009]
- S-adenosyl-L-methionine + guanine26/guanine27 in tRNACys -> S-adenosyl-L-homocysteine + N2-methylguanine26/guanine27 in tRNACys (m2G26 formation is faster than the m2G27 formation and disruption of the G27-C43 base pair accelerates velocity of the G27 modification); Aquifex aeolicus [Awai 2009]
- S-adenosyl-L-methionine + guanine27 in tRNATyr -> S-adenosyl-L-homocysteine + N2-methylguanine27 in tRNATyr (wild-type tRNATyr contains the sequence adenine26/guanine27); Aquifex aeolicus [Awai 2009]
- S-adenosyl-L-methionine + N2-dimethylguanine26/guanine27 in tRNACys -> S-adenosyl-L-homocysteine + N2-dimethylguanine26/N2-methylguanine27 in tRNACys (m2G26 formation is faster than the m2G27 formation and disruption of the G27-C43 base pair accelerates velocity of the G27 modification); Aquifex aeolicus [Awai 2009]
- S-adenosyl-L-methionine + N2-dimethylguanine26/N2-methylguanine27 in tRNACys -> S-adenosyl-L-homocysteine + N2-dimethylguanine26/N2-dimethylguanine27 in tRNACys (m2G26 formation is faster than the m2G27 formation and disruption of the G27-C43 base pair accelerates velocity of the G27 modification); Aquifex aeolicus [Awai 2009]
- S-adenosyl-L-methionine + N2-methylguanine26 in mutant tRNATyr -> S-adenosyl-L-homocysteine + N2-dimethylguanine26 in mutant tRNATyr (mutant tRNATyr in which the wilde-type adenine26/guanine27 sequence is substituted with guanine26/adenine27); Aquifex aeolicus [Awai 2009]
- S-adenosyl-L-methionine + N2-methylguanine26/guanine27 in tRNACys -> S-adenosyl-L-homocysteine + N2-dimethylguanine26/guanine27 in tRNACys (m2G26 formation is faster than the m2G27 formation and disruption of the G27-C43 base pair accelerates velocity of the G27 modification); Aquifex aeolicus [Awai 2009]
- S-adenosyl-L-methionine + N2-methylguanine27 in tRNATyr -> S-adenosyl-L-homocysteine + N2-dimethylguanine27 in tRNATyr (wild-type tRNATyr contains the sequence adenine26/guanine27); Aquifex aeolicus [Awai 2009]

Cofactors:
- S-adenosyl-L-methionine; Pyrococcus furiosus [Motorin 2011]
- S-adenosyl-L-methionine (binding structure, overview); Aquifex aeolicus [Awai 2011]

Metals and ions:
- Mg2+ (required); Aquifex aeolicus [Awai 2011]

Inhibitors (-):
- AdoEnYn (a double-activated AdoMet analogue containing a pent-2-en-4-ynyl (EnYn) side chain instead of the methyl group. The double bond in beta-position to the sulfonium center counteracts unfavorable steric interactions within the SN2-like transition by conjugative stabilization and the terminal alkyne serves as reactive bio-orthogonal functionality. tRNAPhe methylation reaction to be inhibited by micromolar concentrations of AdoEnYn. EnYn-modified RNA structure determination by mass spectrometry); Pyrococcus furiosus [Motorin 2011]

IC50:
- 0.1 mM for AdoEnYn (pH and temperature not specified in the publication); Pyrococcus furiosus [Motorin 2011]

KM:
- 0.00008 mM for guanine27 in tRNATyr (pH 7.5, 55°C, tRNA Tyr with wild-type sequence adenine26/guanine27 and mutation C43U); Aquifex aeolicus [Awai 2009]
- 0.00009 mM for guanine26 in mutant tRNATyr (pH 7.5, 55°C, mutant tRNATyr in which the wilde-type adenine26/guanine27 sequence is substituted with guanine26/adenine27); Aquifex aeolicus [Awai 2009]
- 0.00009 mM for guanine26 in mutant tRNATyr (pH 7.5, 55°C, mutant tRNATyr in which the wilde-type adenine26/guanine27 sequence is substituted with guanine26/adenine27, additional point mutation C43U); Aquifex aeolicus [Awai 2009]
- 0.00017 mM for guanine27 in tRNATyr (pH 7.5, 55°C, wild-type tRNATyr contains the sequence adenine26/guanine27); Aquifex aeolicus [Awai 2009]
- 0.00017 mM for S-adenosyl-L-methionine (pH 7.5, 55°C, recombinant mutant I85A); Aquifex aeolicus [Awai 2011]
- 0.00017 mM for S-adenosyl-L-methionine (pH 7.5, 55°C, recombinant wild-type enzyme); Aquifex aeolicus [Awai 2011]
- 0.0002 mM for S-adenosyl-L-methionine (pH 7.5, 55°C, recombinant mutant I65A); Aquifex aeolicus [Awai 2011]
- 0.0003 mM for S-adenosyl-L-methionine (pH 7.5, 55°C, recombinant mutant E6A); Aquifex aeolicus [Awai 2011]
- 0.0003 mM for S-adenosyl-L-methionine (pH 7.5, 55°C, recombinant mutant N29A); Aquifex aeolicus [Awai 2011]
- 0.00067 mM for S-adenosyl-L-methionine (pH 7.5, 55°C, recombinant mutants L60A, F140A, and E113A); Aquifex aeolicus [Awai 2011]
- 0.0008 mM for S-adenosyl-L-methionine (pH 7.5, 55°C, recombinant mutant F134A); Aquifex aeolicus [Awai 2011]
- 0.0013 mM for S-adenosyl-L-methionine (pH 7.5, 55°C, recombinant mutant D130A); Aquifex aeolicus [Awai 2011]
- 0.023 mM for S-adenosyl-L-methionine (pH 7.5, 55°C, recombinant mutant F27A); Aquifex aeolicus [Awai 2011]
- 0.045 mM for S-adenosyl-L-methionine (pH 7.5, 55°C, recombinant mutant R66A); Aquifex aeolicus [Awai 2011]
- 0.33 mM for S-adenosyl-L-methionine (pH 7.5, 55°C, recombinant mutant D84A); Aquifex aeolicus [Awai 2011]

Function:
- evolution (archaeal and eukaryotic tRNA (N2,N2-guanine)-dimethyltransferase, Trm1, produces N2,N2-dimethylguanine at position 26 in tRNA. In contrast, Trm1 from Aquifex aeolicus, a hyper-thermophilic eubacterium, modifies G27 as well as G26. The overall structure of Aquifex aeolicus Trm1 is similar to that of archaeal Trm1, although there is a zinc-cysteine cluster in the C-terminal domain of Aquifex aeolicus Trm1); Aquifex aeolicus [Awai 2011]

Variants:
- D130A (site-directed mutagenesis, the mutant shows reduced activity compared to the wild-type enzyme); Aquifex aeolicus [Awai 2011]
- D132A (site-directed mutagenesis, inactive mutant); Aquifex aeolicus [Awai 2011]
- D84A (site-directed mutagenesis, almost inactive mutant); Aquifex aeolicus [Awai 2011]
- E113A (site-directed mutagenesis, the mutant shows reduced activity compared to the wild-type enzyme); Aquifex aeolicus [Awai 2011]
- E6A (site-directed mutagenesis, the mutant shows reduced activity compared to the wild-type enzyme); Aquifex aeolicus [Awai 2011]
- F134A (site-directed mutagenesis, the mutant shows reduced activity compared to the wild-type enzyme); Aquifex aeolicus [Awai 2011]
- F140A (site-directed mutagenesis, the mutant shows increased activity compared to the wild-type enzyme); Aquifex aeolicus [Awai 2011]
- F27A (site-directed mutagenesis, almost inactive mutant); Aquifex aeolicus [Awai 2011]
- H110A (site-directed mutagenesis, the mutant shows reduced activity compared to the wild-type enzyme); Aquifex aeolicus [Awai 2011]
- H219A (site-directed mutagenesis, the mutant shows highly reduced activity compared to the wild-type enzyme); Aquifex aeolicus [Awai 2011]
- H274A (site-directed mutagenesis, the mutant shows reduced activity compared to the wild-type enzyme); Aquifex aeolicus [Awai 2011]
- I65A (site-directed mutagenesis, the mutant shows increased activity compared to the wild-type enzyme); Aquifex aeolicus [Awai 2011]
- I85A (site-directed mutagenesis, the mutant shows reduced activity compared to the wild-type enzyme); Aquifex aeolicus [Awai 2011]
- K170A (site-directed mutagenesis, the mutant shows reduced activity compared to the wild-type enzyme); Aquifex aeolicus [Awai 2011]
- K283A (site-directed mutagenesis, the mutant shows reduced activity compared to the wild-type enzyme); Aquifex aeolicus [Awai 2011]
- L60A (site-directed mutagenesis, the mutant shows reduced activity compared to the wild-type enzyme); Aquifex aeolicus [Awai 2011]
- N29A (site-directed mutagenesis, the mutant shows reduced activity compared to the wild-type enzyme); Aquifex aeolicus [Awai 2011]
- R179A (site-directed mutagenesis, the mutant shows highly reduced activity compared to the wild-type enzyme); Aquifex aeolicus [Awai 2011]
- R192A (site-directed mutagenesis, the mutant shows reduced activity compared to the wild-type enzyme); Aquifex aeolicus [Awai 2011]
- R31A (site-directed mutagenesis, the mutant shows reduced activity compared to the wild-type enzyme); Aquifex aeolicus [Awai 2011]
- R36A (site-directed mutagenesis, inactive mutant); Aquifex aeolicus [Awai 2011]
- R66A (site-directed mutagenesis, almost inactive mutant); Aquifex aeolicus [Awai 2011]

Subunits:
- Trm1 from Aquifex aeolicus contains a zinc-cysteine cluster in the C-terminal domain. The N-terminal domain is a typical catalytic domain of S-adenosyl-L-methionine-dependent methyltransferases. Overall structure, structure comparisons, and structure-function analysis, overview; Aquifex aeolicus [Awai 2011]

pH optimum:
- 7.5 (assay at); Aquifex aeolicus [Awai 2009, Awai 2011]

Temperature optimum:
- 55 °C (assay at); Aquifex aeolicus [Awai 2009, Awai 2011]

Cloning:
- expression in Escherichia coli; Aquifex aeolicus [Awai 2009, Awai 2005]
- expression in wheat germ; Aquifex aeolicus [Takeda 2002]
- expression of His6-tagged Trm1 in Escherichia coli strain BL21 (DE3); Pyrococcus furiosus [Motorin 2011]

Purification:
- recombinant His6-tagged Trm1 from Escherichia coli strain BL21 (DE3) by nickel affinity chromatography; Pyrococcus furiosus [Motorin 2011]

Names used:
- multisite-specific tRNA methyltransferase; Aquifex aeolicus [Awai 2011]
- Trm1; Aquifex aeolicus, Pyrococcus furiosus [Awai 2009, Awai 2011, Motorin 2011]
- Trm1[tRNA (m2(2)G26) methyltransferase]; Aquifex aeolicus [Awai 2005]
- tRNA (m2(2)G26) methyltransferase; Aquifex aeolicus [Takeda 2002, Awai 2005]
- tRNA (N2,N2-guanine)-dimethyltransferase; Aquifex aeolicus [Awai 2009, Awai 2011]
- tRNA:m22G26-methyltransferase; Pyrococcus furiosus [Motorin 2011]

References:
[Awai 2009] Awai, T.; Kimura, S.; Tomikawa, C.; Ochi, A.; Ihsanawati, A.; Bessho, Y.; Yokoyama, S.; Ohno, S.; Nishikawa, K.; Yokogawa, T.; Suzuki, T.; Hori, H. Aquifex aeolicus tRNA (N2,N2-guanine)-dimethyltransferase (Trm1) catalyzes transfer of methyl groups not only to guanine 26 but also to guanine 27 in tRNA (2009), J. Biol. Chem., 284, 20467-20478.
[Takeda 2002] Takeda, H.; Hori, H.; Endo, Y. Identification of Aquifex aeolicus tRNA (m2(2)G26) methyltransferase gene (2002), Nucleic Acids Res. Suppl., 2002, 229-230.
[Awai 2005] Awai, T.; Takehara, T.; Takeda, H.; Hori, H. Aquifex aeolicus Trm1[tRNA (m2(2)G26) methyltransferase] has a novel recognition mechanism of the substrate RNA (2005), Nucleic Acids Symp. Ser., 49, 303-304.
[Awai 2011] Awai, T.; Ochi, A.; Ihsanawati, A.; Sengoku, T.; Hirata, A.; Bessho, Y.; Yokoyama, S.; Hori, H. Substrate tRNA recognition mechanism of a multisite-specific tRNA methyltransferase, Aquifex aeolicus Trm1, based on the X-ray crystal structure (2011), J. Biol. Chem., 286, 35236-35246.
[Motorin 2011] Motorin, Y.; Burhenne, J.; Teimer, R.; Koynov, K.; Willnow, S.; Weinhold, E.; Helm, M. Expanding the chemical scope of RNA:methyltransferases to site-specific alkynylation of RNA for click labeling (2011), Nucleic Acids Res., 39, 1943-1952.